MNXR129934: sphingosine N-acyltransferase

Reaction: dodecanoyl-CoA (MNXM1092909) + sphing-4-enine (MNXM1364421) = N-Lauroyl-D-sphingosine (MNXM168569) + CoA (MNXM727276)
Not balanced or not checked.
Compounds:
- dodecanoyl-CoA (MNXM1092909; chebi:57375), C33H54N7O17P3S, charge -4, SMILES CCCCCCCCCCCC(=O)SCCNC(=O)CCNC(=O)[C@H](O)C(C)(C)COP(=O)([O-])OP(=O)([O-])OC[C@H]1O[C@@H](N2C=NC3=C2N=CN=C3N)[C@H](O)[C@@H]1OP(=O)([O-])[O-]
- sphing-4-enine (MNXM1364421; chebi:57756), C18H38NO2, charge 1, SMILES CCCCCCCCCCCCC/C=C/[C@@H](O)[C@@H]([NH3+])CO
- N-Lauroyl-D-sphingosine (MNXM168569; sabiorkM:25585)
- CoA (MNXM727276; chebi:57287), C21H32N7O16P3S, charge -4, SMILES CC(C)(COP(=O)([O-])OP(=O)([O-])OC[C@H]1O[C@@H](N2C=NC3=C2N=CN=C3N)[C@H](O)[C@@H]1OP(=O)([O-])[O-])[C@@H](O)C(=O)NCCC(=O)NCCS
EC numbers: 2.3.1.24 (sphingosine N-acyltransferase)

The same reaction in each source database:
- SABIO-RK 10669: Lauroyl-CoA + D-Sphingosine = Coenzyme A + N-Lauroyl-D-sphingosine
